Pathway: protein ubiquitination
Organism: Drosophila pseudoobscura pseudoobscura (Fruit fly)

Class: Protein modification

Member: F-box/SPRY domain-containing protein 1, gene Fsn, UniProt Q290L5
  Location: Synapse
  Function: Required in the presynaptic motoneuron to down-regulate the levels of wnd and restrain synaptic terminal growth at the neuromuscular junction (NMJ).
  Evidence for the pathway: by similarity
Member: Ubiquitin-conjugating enzyme E2 S, gene GA22810, UniProt B5DKM4, EC 2.3.2.23
  S-ubiquitinyl-[E1 ubiquitin-activating enzyme]-L-cysteine + [E2 ubiquitin-conjugating enzyme]-L-cysteine = [E1 ubiquitin-activating enzyme]-L-cysteine + S-ubiquitinyl-[E2 ubiquitin-conjugating enzyme]-L-cysteine.
  Function: Catalyzes the covalent attachment of ubiquitin to other proteins. Acts as an essential factor of the anaphase promoting complex/cyclosome (APC/C), a cell cycle-regulated ubiquitin ligase that controls progression through mitosis. Acts by specifically elongating polyubiquitin chains initiated by the E2 enzyme vih/UbcH10 on APC/C substrates, enhancing the degradation of APC/C substrates by the proteasome and promoting mitotic exit.
  Evidence for the pathway: by sequence model
Member: Kelch-like protein diablo, gene dbo, UniProt Q2M0J9
  Function: Probable substrate-specific adapter of an E3 ubiquitin-protein ligase complex which mediates the ubiquitination and subsequent proteasomal degradation of target proteins. May have a role in synapse differentiation and growth (By similarity).
  Evidence for the pathway: by similarity
Member: Protein cereblon, gene ohgt, UniProt Q29B72
  Location: Nucleus
  Function: Substrate recognition component of a DCX (DDB1-CUL4-X-box) E3 protein ligase complex that mediates the ubiquitination and subsequent proteasomal degradation of target proteins. Has an essential role in mediating growth by negatively regulating insulin signaling. It also has a role in maintaining presynaptic function in the neuromuscular junction synapses of third-instar larvae.
  Evidence for the pathway: by similarity
